Reaction: H2O + N-[(R)-3-Hydroxybutyryl]-L-glutamyl-L-leucyl-D-leucyl-2,3-diaminopropionyl-L-aspartyl-D-leucyl-L-leucyl-N-acetylcysteamine thioester <-> N-Acetylcysteamine + N-[(R)-3-Hydroxybutyryl]-L-glutamyl-L-leucyl-D-leucyl-2,3-diaminopropionyl-L-aspartyl-D-leucyl-L-leucine (SABIO-RK)
MetaNetX Reaction: MNXR132358